Reaction: glutathione disulfide + Protein dithiol = 2 glutathione + Protein disulfide
Not balanced or not checked.
Compounds:
- glutathione disulfide (MNXM1371191; chebi:58297), C20H30N6O12S2, charge -2, SMILES [NH3+][C@@H](CCC(=O)N[C@@H](CSSC[C@H](NC(=O)CC[C@H]([NH3+])C(=O)[O-])C(=O)NCC(=O)[O-])C(=O)NCC(=O)[O-])C(=O)[O-]
- Protein dithiol (MNXM727375; biggM:protdt)
- glutathione (MNXM490899; chebi:57925), C10H16N3O6S, charge -1, SMILES [NH3+][C@@H](CCC(=O)N[C@@H](CS)C(=O)NCC(=O)[O-])C(=O)[O-]
- Protein disulfide (MNXM727366; biggM:protds)

The same reaction in each source database:
- BiGG: 2 Reduced glutathione + Protein disulfide = Oxidized glutathione + Protein dithiol

Names: Glutathione:protein-disulfide oxidoreductase; protein-disulfide reductase (glutathione)
EC numbers: 1.8.4.2 (protein-disulfide reductase (glutathione))
Source identifiers: BiGG GTHPDSOR
MetaNetX MNXR145132
